Pathway figure: Molecular pathways involved in gouty arthritis and potential miRNA regulators
Paper: Unraveling the impact of miRNAs on gouty arthritis: diagnostic significance and therapeutic opportunities. Sherif S. Abdel Mageed, et al. Naunyn Schmiedebergs Arch Pharmacol. 2024 Nov 19;398(4). PMC11978694, F2
Text mining of the figure suggests these Homo sapiens genes: GSDMD, TLR4, PTEN, MYD88, SIRT1, RHOA, MTOR, NLRP3

Caption: Molecular pathways involved in gouty arthritis and potential miRNA regulators. Inflammasomes and the release of pro-inflammatory cytokines are the primary sources of inflammation associated with gout. TNF-α, certain interleukins, and NLRP3 inflammasome are involved in the development of gout. Macrophages, neutrophils, and monocytes are involved in these inflammatory amplification cascades. AKT: protein kinase B; ERK: extracellular signal-regulated kinase; GSDMD: gasdermin D; IKK: IκB kinase; IL: interleukin; IRAK1: IL-1 receptor-associated kinase; JAK: Janus kinase; MEK: mitogen-activated extracellular signal-regulated kinase; mTOR: mammalian target of rapamycin; MyD88: myeloid differentiation primary-response protein 88; NEMO: nuclear factor-kappa B essential modulator; NLRP3: NOD-, LRR-, and pyrin domain-containing protein 3; NF-κB: nuclear factor-κB; PI3K: phosphatidyl inositol 3-kinase; PTEN: phosphatase and tensin homolog; Raf: rapidly accelerated fibrosarcoma; Ras: renin angiotensin system; RhoA: Ras homolog gene family member A; ROCK: rho kinase; SIRT1: silent information regulator sirtuin 1; STAT: signal transducer and activator of transcription; TLR: toll-like receptor; TNF-α: tumor necrosis factor-alpha; TRAF: TNF receptor-associated factor. This figure was created with BioRender (https://biorender.com/)
